The Mycobacterial 2 TMS Phage Holin (M2 Hol) Family (TC 1.E.36)

Transporter Classification Database family. Class 1: Channels/Pores; subclass 1.E: Holins. Superfamily: Hol Holin VII Superfamily.

The Mycobactrerial 2 TMS holins have been identified and recognized by Catalao et al (2012). The Mycobacterium phage D29 gp11 protein (1.E.36.1.7) is a holin that, upon expression, rapidly kills both E. coli and Mycobacterium smegmatis. Shortening gp11 from its C-terminus resulted in diminished cytotoxicity and smaller holes. The two TMSs at the N-terminus alone do not integrate into the cytoplasmic membrane and do not show toxicity. Fusion of the two TMSs and a small C-terminal coiled-coil region resulted in restoration of cell killing. The second TMS is dispensable for toxicity, but the gp11 C-terminal region is necessary but not sufficient for toxicity.